A compound

Properties:
Formula: C22H28O7
Exact mass: 404.1835
Mol weight: 404.45

Classification:
Phytochemical compounds > Terpenoids > Sesquiterpenoids (C15) > Germacrenes

Name of this compound: Ursiniolide A
KEGG compound C09572

Cross-references:
CAS: 52677-96-0
PubChem: 11763
KNApSAcK: C00003382
NIKKAJI: J82.077F
